Reaction: H(+) + 17beta-hydroxy-5alpha-androstan-3-one + NADPH = NADP(+) + 5alpha-androstane-3alpha,17beta-diol
Mass and charge balanced.
Compounds:
- H(+) (MNXM1; mnx:PROTON), H, charge 1, SMILES [H+]
- 17beta-hydroxy-5alpha-androstan-3-one (MNXM730284; chebi:16330), C19H30O2, charge 0, SMILES C[C@]12CCC(=O)C[C@@H]1CC[C@@H]1[C@@H]2CC[C@]2(C)[C@@H](O)CC[C@@H]12
- NADPH (MNXM738702; chebi:57783), C21H26N7O17P3, charge -4, SMILES NC(=O)C1=CN([C@@H]2O[C@H](COP(=O)([O-])OP(=O)([O-])OC[C@H]3O[C@@H](N4C=NC5=C4N=CN=C5N)[C@H](OP(=O)([O-])[O-])[C@@H]3O)[C@@H](O)[C@H]2O)C=CC1
- NADP(+) (MNXM5; chebi:58349), C21H25N7O17P3, charge -3, SMILES NC(=O)C1=CC=C[N+]([C@@H]2O[C@H](COP(=O)([O-])OP(=O)([O-])OC[C@H]3O[C@@H](N4C=NC5=C4N=CN=C5N)[C@H](OP(=O)([O-])[O-])[C@@H]3O)[C@@H](O)[C@H]2O)=C1
- 5alpha-androstane-3alpha,17beta-diol (MNXM729267; chebi:36713), C19H32O2, charge 0, SMILES C[C@]12CC[C@@H](O)C[C@@H]1CC[C@@H]1[C@@H]2CC[C@]2(C)[C@@H](O)CC[C@@H]12

The same reaction in each source database:
- BiGG: H+ + Nicotinamide adenine dinucleotide phosphate - reduced + 5alpha-Dihydrotestosterone = Nicotinamide adenine dinucleotide phosphate + 5alpha-androstane-3alpha,17beta-diol
- KEGG: Androstan-3alpha,17beta-diol + NADP+ <=> Dihydrotestosterone + NADPH + H+
- MetaCyc: 5-alpha-androstan-3alpha,17beta-diol + NADP+ => 5alpha-dihydrotestosterone + NADPH + H+
- Rhea: 5alpha-androstane-3alpha,17beta-diol + NADP(+) = 17beta-hydroxy-5alpha-androstan-3-one + NADPH + H(+)
- SABIO-RK: H+ + NADPH + 5alpha-Androstane-17beta-ol-3-one = NADP+ + 5alpha-Androstane-3alpha,17beta-diol
- ModelSEED: NADPH + H+ + Androstanolone = NADP + Androstan-3alpha,17beta-diol
- ModelSEED: NADP + 3alpha-androstanediol = NADPH + H+ + Androstanolone
- VMH: Nicotinamide adenine dinucleotide phosphate + 5alpha-androstane-3alpha,17beta-diol => h + Nicotinamide adenine dinucleotide phosphate - reduced + 17beta-hydroxy-5alpha-androstan-3-one

Names: 3Alpha-Hydroxysteroid 3-Dehydrogenase (Si-Specific); androstan-3alpha,17beta-diol:NADP+ oxidoreductase; Androstan-3alpha,17beta-diol:NADP+ oxidoreductase; R08963; 3alpha-hydroxysteroid dehydrogenase (A-specific); RXN-12264.c.metaexp.NADP_NADPH; all-trans-retinol dehydrogenase (NAD(+)); carbonyl reductase (NADPH); alcohol dehydrogenase (NADP(+)); 3(or 17)alpha-hydroxysteroid dehydrogenase; 3beta-(or 20alpha)-hydroxysteroid dehydrogenase; 3alpha-hydroxysteroid dehydrogenase (Re-specific); 3alpha-hydroxysteroid 3-dehydrogenase; 3alpha-hydroxysteroid 3-dehydrogenase (Si-specific); trans-1,2-dihydrobenzene-1,2-diol dehydrogenase
EC numbers: 1.1.1; 1.1.1.105 (all-trans-retinol dehydrogenase (NAD(+))); 1.1.1.184 (carbonyl reductase (NADPH)); 1.1.1.2 (alcohol dehydrogenase (NADP(+))); 1.1.1.209 (3(or 17)alpha-hydroxysteroid dehydrogenase); 1.1.1.210 (3beta-(or 20alpha)-hydroxysteroid dehydrogenase); 1.1.1.213 (3alpha-hydroxysteroid dehydrogenase (Re-specific)); 1.1.1.357 (3alpha-hydroxysteroid 3-dehydrogenase); 1.1.1.50 (3alpha-hydroxysteroid 3-dehydrogenase (Si-specific)); 1.3.1.20 (trans-1,2-dihydrobenzene-1,2-diol dehydrogenase)
Source identifiers: BiGG RE3108C, KEGG R08963, MetaCyc 1.1.1.210-RXN, Rhea 42116, SABIO-RK 7911, ModelSEED rxn14041, ModelSEED rxn37152, VMH RE3108C
MetaNetX MNXR192159
